# Cucurbitacin E
KEGG compound C08797

Properties:
- Formula: C32H44O8
- Exact mass: 556.3036
- Mol weight: 556.69

Reactions:
- (S)-2,3-Epoxysqualene <=> Cucurbitacin E (R08378)
- Cucurbitacin I + Acetyl-CoA <=> Cucurbitacin E + CoA (R12841, EC 2.3.1.-)

Pathways:
- Biosynthesis of various alkaloids (map00996)
- Biosynthesis of terpenoids and steroids (map01062)
- Biosynthesis of secondary metabolites (map01110)

Classification:
- Lipids > ST  Sterol lipids > ST01 Sterols > ST0101 Cholesterol and derivatives
- Phytochemical compounds > Terpenoids > Triterpenoids (C30) > Cucurbitanes
- Secondary metabolites in pathway maps [br08011.html] > Biosynthetic pathways and modules of secondary metabolites

Cross-references:
- CAS: 18444-66-1
- PubChem: 10990
- ChEBI: 3944
- LIPIDMAPS: LMST01010107
- KNApSAcK: C00003686
- J-GLOBAL: J14.209C
